Organism: Homo sapiens
Assembly: Heterodecamer

Components:
1. VCP (Transitional endoplasmic reticulum ATPase, UniProt P55072), 6 copies
2. DERL3 (Derlin-3, UniProt Q96Q80), 4 copies

EC: 3.6.4.6
Rhea reactions: RHEA:13065
Evidence: biological system reconstruction evidence based on paralogy evidence used in manual assertion (ECO:0005546)
References: PMID 16449189, PMID 28819009, PMID 18208387, PMID 21914798

Complex: VCP-DERL3 AAA ATPase complex
Complex Portal accession: CPX-8783
Also called: VCP-Derlin3 complex

A type II AAA ATPase that is involved in the dislocation/extraction step of its substrate proteins from cellular structures or multiprotein complexes into the cytosol where they are largely degraded by the proteasome. Part of the endoplasmic reticulum-associated degradation (ERAD) for misfolded lumenal proteins A transmembrane channel formed by DERL3 provides a pathway for large ERAD substrates to exit the endoplasmic reticulum membrane driven by coordinated movement in both DERL3 and VCP.

Properties: MW =0.72MDa VCP has two AAA domains, D1 and D2 that form two stacked hexameric rings with a central channel. Substrate proteins are unfolded, or stripped from partners or membranes, by inserting them into the D1 pore and threading them through the central channel followed by ejection from the D2 pore. The active hexamer is in a stair-case configuration that enables threading to be driven by a hand-over-hand mechanism in which ATP hydrolysis in the subunit at the bottom of the VCP spiral triggers the detachment of this subunit from the spiral and induces its reattachment to the substrate peptide at the top.

Gene Ontology: endoplasmic reticulum membrane (GO:0005789); ATPase complex (GO:1904949); ubiquitin-dependent protein catabolic process (GO:0006511); ATP binding (GO:0005524); ATPase activity (GO:0016887)